Pathway: L-methionine biosynthesis via de novo pathway
Organism: Zea mays (Maize)

Class: Amino-acid biosynthesis

Sub-pathway: L-homoserine from L-aspartate
Step 1 of 3: Bifunctional aspartokinase/homoserine dehydrogenase 1, chloroplastic, gene AKHSDH1, UniProt P49079, EC 2.7.2.4, 1.1.1.3
  L-aspartate 4-semialdehyde + NADPH + H(+) => L-homoserine + NADP(+) [RHEA:15761]
  L-aspartate 4-semialdehyde + NADH + H(+) => L-homoserine + NAD(+) [RHEA:15757]
  L-aspartate + ATP => 4-phospho-L-aspartate + ADP [RHEA:23776]
  Cofactors: a metal cation
  Location: Plastid, chloroplast
  Function: Bifunctional aspartate kinase and homoserine dehydrogenase that catalyzes the first and the third steps toward the synthesis of lysine, methionine and threonine from aspartate.
  Evidence for the pathway: by similarity
Step 1 of 3: Bifunctional aspartokinase/homoserine dehydrogenase 2, chloroplastic, gene AKHSDH2, UniProt P49080, EC 2.7.2.4, 1.1.1.3
  L-aspartate 4-semialdehyde + NADPH + H(+) => L-homoserine + NADP(+) [RHEA:15761]
  L-aspartate 4-semialdehyde + NADH + H(+) => L-homoserine + NAD(+) [RHEA:15757]
  L-aspartate + ATP => 4-phospho-L-aspartate + ADP [RHEA:23776]
  Cofactors: a metal cation
  Location: Plastid, chloroplast
  Function: Bifunctional aspartate kinase and homoserine dehydrogenase that catalyzes the first and the third steps toward the synthesis of lysine, methionine and threonine from aspartate.
  Evidence for the pathway: by similarity
Step 3 of 3: Bifunctional aspartokinase/homoserine dehydrogenase 1, chloroplastic, gene AKHSDH1, UniProt P49079, EC 2.7.2.4, 1.1.1.3
  L-aspartate 4-semialdehyde + NADPH + H(+) => L-homoserine + NADP(+) [RHEA:15761]
  L-aspartate 4-semialdehyde + NADH + H(+) => L-homoserine + NAD(+) [RHEA:15757]
  L-aspartate + ATP => 4-phospho-L-aspartate + ADP [RHEA:23776]
  Cofactors: a metal cation
  Location: Plastid, chloroplast
  Function: Bifunctional aspartate kinase and homoserine dehydrogenase that catalyzes the first and the third steps toward the synthesis of lysine, methionine and threonine from aspartate.
  Evidence for the pathway: by similarity
Step 3 of 3: Bifunctional aspartokinase/homoserine dehydrogenase 2, chloroplastic, gene AKHSDH2, UniProt P49080, EC 2.7.2.4, 1.1.1.3
  L-aspartate 4-semialdehyde + NADPH + H(+) => L-homoserine + NADP(+) [RHEA:15761]
  L-aspartate 4-semialdehyde + NADH + H(+) => L-homoserine + NAD(+) [RHEA:15757]
  L-aspartate + ATP => 4-phospho-L-aspartate + ADP [RHEA:23776]
  Cofactors: a metal cation
  Location: Plastid, chloroplast
  Function: Bifunctional aspartate kinase and homoserine dehydrogenase that catalyzes the first and the third steps toward the synthesis of lysine, methionine and threonine from aspartate.
  Evidence for the pathway: by similarity
